An enzyme

[Reaction]
- acetyl-CoA + deacetylvindoline = CoA + vindoline

[Reactions in KEGG]
- Acetyl-CoA + Deacetylvindoline <=> CoA + Vindoline (R03230)

[Substrates]
- acetyl-CoA; deacetylvindoline

[Products]
- CoA; vindoline

[Pathways]
- Indole alkaloid biosynthesis (map00901)
- Metabolic pathways (map01100)
- Biosynthesis of secondary metabolites (map01110)

This enzyme is deacetylvindoline O-acetyltransferase.
EC 2.3.1.107
Class: Transferases > Acyltransferases > Transferring groups other than aminoacyl groups
Systematic name: acetyl-CoA:deacetylvindoline 4-O-acetyltransferase
Also called: deacetylvindoline acetyltransferase; DAT; 17-O-deacetylvindoline-17-O-acetyltransferase; acetylcoenzyme A-deacetylvindoline 4-O-acetyltransferase; acetyl-CoA-17-O-deacetylvindoline 17-O-acetyltransferase; acetylcoenzyme A:deacetylvindoline 4-O-acetyltransferase; acetylcoenzyme A:deacetylvindoline O-acetyltransferase; 17-O-deacetylvindoline O-acetyltransferase; acetyl-CoA:17-O-deacetylvindoline 17-O-acetyltransferase

[Comment]
- Catalyses the final step in the biosynthesis of vindoline from tabersonine in the Madagascar periwinkle, Catharanthus roseus.

[Orthologs]
- deacetylvindoline O-acetyltransferase (DAT, K12698)

[History]
- EC 2.3.1.107 created 1989, modified 2005

[References]
- Fahn W et al. Late enzymes of vindoline biosynthesis. Acetyl-CoA: 17-O-deacetylvindoline 17-O-acetyl-transferase. Plant Cell Rep 4:333-6 (1985) PMID:24254076
